Estradiol
Hemiculter leucisculus, Comparative Toxicogenomics Database, MeSH D004958

Effects on cell and tissue processes:
- [Water Pollutants, Chemical results in increased xenobiotic transport] which results in increased uptake of Estradiol, in Muscle, Skeletal (PMID 30172116)
